Organism: Methylorubrum extorquens (strain CM4 / NCIMB 13688) (Methylobacterium extorquens)

Member: Coenzyme PQQ synthesis protein B, gene pqqB (Mchl_2155), UniProt B7KXC8
  Function: May be involved in the transport of PQQ or its precursor to the periplasm.
  Evidence for the pathway: by sequence model
Member: PqqA peptide cyclase, gene pqqE (Mchl_2153), UniProt B7KXC6, EC 1.21.98.4
  [PQQ precursor protein] + S-adenosyl-L-methionine = E-Y cross-linked-[PQQ precursor protein] + 5'-deoxyadenosine + L-methionine + H(+) [RHEA:56836]
  Cofactors: [4Fe-4S] cluster
  Evidence for the pathway: by sequence model

Pathway: pyrroloquinoline quinone biosynthesis (cofactor biosynthesis) in Methylorubrum extorquens (strain CM4 / NCIMB 13688) (Methylobacterium extorquens).
